TANK-IKBKE-TBK1
Signalling relations curated in SPIKE. Organism: Homo sapiens.
Involved in phosphorylation of IRF3

Trends in Biochemical Sciences Vol.33 2008. pp 171.

- Complex with members: TANK, IKBKE, TBK1